Chitin degradation in Margaritifera margaritifera (Freshwater pearl mussel)

Class: Glycan degradation

Member: Putative beta-hexosaminidase, UniProt H2A0L6, EC 3.2.1.52
  Hydrolysis of terminal non-reducing N-acetyl-D-hexosamine residues in N-acetyl-beta-D-hexosaminides.
  Location: Secreted
  Evidence for the pathway: by similarity
